Organism: Homo sapiens

Regulation collected from pathway and interaction resources:
1. E2F4 (Transcription factor E2F4) regulates transcription of [this gene product] [HTRIdb; PMID 17531812]
2. HIF1A (Hypoxia-inducible factor 1-alpha) regulates transcription of [this gene product] [HTRIdb, JASPAR, PAZAR, DoRothEA confidence C; PMID 19828020]

Intercellular roles and location: intracellular

Target: CIART
Identifier: Q8N365
Protein name: Circadian-associated transcriptional repressor